# GLIP1, GDSL lipase 1 (Arabidopsis thaliana)

Lipid-related gene in the LIPID MAPS Proteome Database (LMP010242). Gene ID 834101. UniProt Q9FLN0.

Synonyms: GDSL lipase 1; GLIP1; MEE6.6; MEE6_6
Alternate names: GDSL lipase 1
EC Number: 3.1.1.-
Disruption Phenotype: In the resistant cv. Columbia (glip1-1 and glip1-2), confers susceptibility to A.brassicicola. {ECO:0000269 PubMed:16126835}.
Function: Confers resistance to the necrotrophic fungus Alternaria brassicicola. Possesses lipase and antimicrobial activities that directly disrupt fungal spore integrity. Triggers systemic resistance, mostly by the ethylene-dependent pathway. {ECO:0000269 PubMed:16126835}.
Induction: By ethylene. {ECO:0000269 PubMed:16126835}.
Similarity: Belongs to the 'GDSL' lipolytic enzyme family. {ECO:0000305}.
Subcellular Location: Secreted {ECO:0000269 PubMed:16126835}.
BioCyc pathways: sinapate ester biosynthesis
GO function: lipase activity (IDA)
GO process: defense response to bacterium (IMP); defense response to fungus (IMP); defense response to fungus, incompatible interaction (IMP); induced systemic resistance, ethylene mediated signaling pathway (IMP); jasmonic acid and ethylene-dependent systemic resistance, ethylene mediated signaling pathway (IMP); lipid catabolic process (IEA); response to fungus (IMP); response to salicylic acid (IEP); systemic acquired resistance (IMP)
GO component: extracellular space (IDA)
Domains: Lipase, GDSL; Lipase, GDSL, active site